PreQ1 regulon
Clostridium butyricum 5521, RegPrecise 3

Biological process: Queuosine biosynthesis
Effector: Pre-queuosine1
Regulator family: RF00522
Regulog: PreQ1 - Clostridiaceae
Regulator type: RNA regulatory element
Size: 1 genes in 1 operons
Method: comparative genomics reconstruction; positions are relative to the first gene's start codon

Regulated operons:
- queT. Element: ATTATAGTCAGTTCG... at -395 (score 17.2). Genes: queT (CBY_1903): Substrate-specific component QueT (COG4708) of predicted queuosine-regulated ECF transporter.
